RHEA:31167: (3S)-hydroxytetradecanoyl-CoA + NAD(+) = 3-oxotetradecanoyl-CoA + NADH + H(+)

Left side:
- (3S)-hydroxytetradecanoyl-CoA [(S)-3-hydroxytetradecanoyl-CoA(4−)]: CHEBI:62614; formula C35H58N7O18P3S, charge -4; SMILES CCCCCCCCCCC[C@H](O)CC(=O)SCCNC(=O)CCNC(=O)[C@H](O)C(C)(C)COP(=O)([O-])OP(=O)([O-])OC[C@H]1O[C@@H](n2cnc3c(N)ncnc32)[C@H](O)[C@@H]1OP(=O)([O-])[O-]
- NAD(+) [NAD(1−)]: CHEBI:57540; formula C21H26N7O14P2, charge -1; SMILES NC(=O)c1ccc[n+]([C@@H]2O[C@H](COP(=O)([O-])OP(=O)([O-])OC[C@H]3O[C@@H](n4cnc5c(N)ncnc54)[C@H](O)[C@@H]3O)[C@@H](O)[C@H]2O)c1
Right side:
- 3-oxotetradecanoyl-CoA [3-oxotetradecanoyl-CoA(4−)]: CHEBI:62543; formula C35H56N7O18P3S, charge -4; SMILES CCCCCCCCCCCC(=O)CC(=O)SCCNC(=O)CCNC(=O)[C@H](O)C(C)(C)COP(=O)([O-])OP(=O)([O-])OC[C@H]1O[C@@H](n2cnc3c(N)ncnc32)[C@H](O)[C@@H]1OP(=O)([O-])[O-]
- NADH [NADH(2−)]: CHEBI:57945; formula C21H27N7O14P2, charge -2; SMILES NC(=O)C1=CN([C@@H]2O[C@H](COP(=O)([O-])OP(=O)([O-])OC[C@H]3O[C@@H](n4cnc5c(N)ncnc54)[C@H](O)[C@@H]3O)[C@@H](O)[C@H]2O)C=CC1
- H(+) [hydron]: CHEBI:15378; formula H, charge 1; SMILES [H+]
Reaction SMILES (left to right): CCCCCCCCCCC[C@H](O)CC(=O)SCCNC(=O)CCNC(=O)[C@H](O)C(C)(C)COP(=O)([O-])OP(=O)([O-])OC[C@H]1O[C@@H](N2C=NC3=C2N=CN=C3N)[C@H](O)[C@@H]1OP(=O)([O-])[O-].NC(=O)C1=CC=C[N+]([C@@H]2O[C@H](COP(=O)([O-])OP(=O)([O-])OC[C@H]3O[C@@H](N4C=NC5=C4N=CN=C5N)[C@H](O)[C@@H]3O)[C@@H](O)[C@H]2O)=C1>>CCCCCCCCCCCC(=O)CC(=O)SCCNC(=O)CCNC(=O)[C@H](O)C(C)(C)COP(=O)([O-])OP(=O)([O-])OC[C@H]1O[C@@H](N2C=NC3=C2N=CN=C3N)[C@H](O)[C@@H]1OP(=O)([O-])[O-].NC(=O)C1=CN([C@@H]2O[C@H](COP(=O)([O-])OP(=O)([O-])OC[C@H]3O[C@@H](N4C=NC5=C4N=CN=C5N)[C@H](O)[C@@H]3O)[C@@H](O)[C@H]2O)C=CC1.[H+]
Status: approved, chemically balanced.
Gene Ontology function: GO:0016509 long-chain (3S)-3-hydroxyacyl-CoA dehydrogenase (NAD+) activity
Cross-references: Reactome R-HSA-77283.4; KEGG R04739
Specific form of: a long-chain (3S)-3-hydroxy fatty acyl-CoA + NAD(+) = a long-chain 3-oxo-fatty acyl-CoA + NADH + H(+) (RHEA:52656)

Enzymes curated in Swiss-Prot (6 proteins, 5 organisms):
- Arabidopsis thaliana (Mouse-ear cress): MFP2, Peroxisomal fatty acid beta-oxidation multifunctional protein MFP2 (Q9ZPI5; physiological direction left-to-right; experimental; PMID:20463021); AIM1, Peroxisomal fatty acid beta-oxidation multifunctional protein AIM1 (Q9ZPI6; physiological direction left-to-right; experimental; PMID:20463021)
- Homo sapiens (Human): HADHA, Trifunctional enzyme subunit alpha, mitochondrial (P40939; physiological direction left-to-right; curator inference; PMID:8163672, PMID:8651282)
- Mus musculus (Mouse): Hadha, Trifunctional enzyme subunit alpha, mitochondrial (Q8BMS1; physiological direction left-to-right; by similarity)
- Rattus norvegicus (Rat): Hadha, Trifunctional enzyme subunit alpha, mitochondrial (Q64428; physiological direction left-to-right; by similarity)
- Sus scrofa (Pig): HADHA, Trifunctional enzyme subunit alpha, mitochondrial (Q29554; physiological direction left-to-right; by similarity)

Literature: PMID:20463021
